Possible Homo sapiens genes, matched automatically to the figure's text: IRX1

Caption: Scheme of the Interconnections between Alteration of Cell Wall Integrity and Hormone Signaling Pathways in the Regulation of Arabidopsis Resistance to Pathogens and Osmotic Stress.Pathogen infection and abiotic stresses lead to the activation of signaling pathways (ET, JA, or ABA) that regulate the expression of different groups of antimicrobials and osmoprotectant compounds. Antagonistic interactions between the ET/JA and ABA signaling pathways have been described (; ). Alteration of primary cell walls caused by mutations (ixr1) in the IXR1 protein leads to the constitutive activation of the ET/JA pathway, which controls the expression of antimicrobial proteins, such as defensins (PDFs) and basic PR proteins (bPRs) (). Modifications of the secondary cell walls caused by the impairment of IRX1 and IRX5 proteins, as occurs in the irx/cesa mutants, triggers ABA signaling and may lead to the accumulation of antimicrobial peptides (e.g., LTPs), secondary metabolites (e.g., glucosinolates), and osmoprotectants (e.g., late embryogenesis–associated proteins [LEAs]). Arrows indicate activation, and broken arrows indicate negative regulation.
Paper: Impairment of Cellulose Synthases Required for Arabidopsis Secondary Cell Wall Formation Enhances Disease Resistance. Camilo Hernández-Blanco, et al. Plant Cell. 2007 Mar;19(3):890-903. PMC1867366, F8
Pathway figure: Impairment of Cellulose Synthases Required for Arabidopsis Secondary Cell Wall Formation Enhances Disease Resistance
